# tight junction protein 1
KEGG ortholog K05701
Symbol: TJP1, ZO1

Pathways:
- Cornified envelope formation (map04382)
- IgSF CAM signaling (map04517)
- Cadherin signaling (map04519)
- Adherens junction (map04520)
- Tight junction (map04530)
- Gap junction (map04540)
- Vibrio cholerae infection (map05110)
- Epithelial cell signaling in Helicobacter pylori infection (map05120)
- Pathogenic Escherichia coli infection (map05130)

Functional classification:
- KEGG Orthology (KO) > Brite Hierarchies > Protein families: signaling and cellular processes > Cytoskeleton proteins
- Cytoskeleton proteins > Eukaryotic cytoskeleton proteins > Actin filaments / Microfilaments > Actin-binding proteins > Others

Genes in model organisms:
- Homo sapiens (human): TJP1
- Mus musculus (house mouse): Tjp1
- Drosophila melanogaster (fruit fly): pyd
- Rattus norvegicus (rat): Tjp1
- Danio rerio (zebrafish): tjp1a, tjp1b

References:
- Huo L et al. Cdc42-dependent formation of the ZO-1/MRCKbeta complex at the leading edge controls cell migration. EMBO J 30:665-78 (2011) doi:10.1038/emboj.2010.353
- Willott E et al. The tight junction protein ZO-1 is homologous to the Drosophila discs-large tumor suppressor protein of septate junctions. Proc Natl Acad Sci U S A 90:7834-8 (1993) PMID:8395056
